Regulog: RL3595 - Rhizobiales
Species: Rhizobiales
Database: RegPrecise 3
Biological process: Sugar utilization
Regulator family: LacI
Regulator type: Transcription factor
Regulation mode: repressor
Genomes: Agrobacterium tumefaciens str. C58 (Cereon) (3 genes); Rhizobium leguminosarum bv. viciae 3841 (3 genes); Rhizobium etli CFN 42 (3 genes); Azorhizobium caulinodans ORS 571 (3 genes)
Most common sites: TAATGGGAACGTTCCCGTTA, TAACGGGAACGTTCCCATTA, TAGTGGGAACGTTCCCGTAA, TTACGGGAACGTTCCCACTA, TATTGGGAACGTTCCCACTA, TAGTGGGAACGTTCCCAATA

Regulated gene orthologs, most conserved first:
- RL3595 (Putative regulator of PF00701, LacI family): 4 of 4 genomes (Atu5393, RL3595, RHE_CH03150, AZC_2856)
- PF00701 (Dihydrodipicolinate synthase-like protein): 4 of 4 genomes (Atu5394, RL3594, RHE_CH03149, AZC_2857)
- PF00083 (Putative sugar phosphate permease, MFS superfamily): 4 of 4 genomes (Atu5395, RL3593, RHE_CH03148, AZC_2858)
